A KEGG ortholog group

Diseases
  Microcephalic osteodysplastic primordial dwarfism, type II (MOPD II) (H00991)

Functional classification
  KEGG Orthology (KO) > Brite Hierarchies > Protein families: genetic information processing > Chromosome and associated proteins
  Chromosome and associated proteins > Eukaryotic type > Centrosome formation proteins > Centriole proteins

This ortholog is pericentrin.
KEGG ortholog K16481
Symbol: PCNT

Genes in model organisms
  Homo sapiens (human): PCNT
  Mus musculus (house mouse): Pcnt
  Rattus norvegicus (rat): Pcnt
  Danio rerio (zebrafish): pcnt

References
  Flory MR et al. Identification of a human centrosomal calmodulin-binding protein that shares homology with pericentrin. Proc Natl Acad Sci U S A 97:5919-23 (2000) doi:10.1073/pnas.97.11.5919
